MNXR108406: 23,24-dihydrocucurbitacin:NADP+ delta23-oxidoreductase

Reaction: H(+) (MNXM1) + cucurbitacin B (MNXM735349) + NADPH (MNXM738702) = 23,24-dihydrocucurbitacin B (MNXM3826) + NADP(+) (MNXM5)
Mass and charge balanced.
Compounds:
- H(+) (MNXM1; mnx:PROTON), H, charge 1, SMILES [H+]
- cucurbitacin B (MNXM735349; chebi:3941), C32H46O8, charge 0, SMILES CC(=O)OC(C)(C)/C=C/C(=O)[C@](C)(O)[C@H]1[C@H](O)C[C@@]2(C)[C@@H]3CC=C4[C@@H](C[C@H](O)C(=O)C4(C)C)[C@]3(C)C(=O)C[C@]12C
- NADPH (MNXM738702; chebi:57783), C21H26N7O17P3, charge -4, SMILES NC(=O)C1=CN([C@@H]2O[C@H](COP(=O)([O-])OP(=O)([O-])OC[C@H]3O[C@@H](N4C=NC5=C4N=CN=C5N)[C@H](OP(=O)([O-])[O-])[C@@H]3O)[C@@H](O)[C@H]2O)C=CC1
- 23,24-dihydrocucurbitacin B (MNXM3826; chebi:62217), C32H48O8, charge 0, SMILES CC(=O)OC(C)(C)CCC(=O)[C@](C)(O)[C@H]1[C@H](O)C[C@@]2(C)[C@@H]3CC=C4[C@@H](C[C@H](O)C(=O)C4(C)C)[C@]3(C)C(=O)C[C@]12C
- NADP(+) (MNXM5; chebi:58349), C21H25N7O17P3, charge -3, SMILES NC(=O)C1=CC=C[N+]([C@@H]2O[C@H](COP(=O)([O-])OP(=O)([O-])OC[C@H]3O[C@@H](N4C=NC5=C4N=CN=C5N)[C@H](OP(=O)([O-])[O-])[C@@H]3O)[C@@H](O)[C@H]2O)=C1
EC numbers: 1.3.1.5 (cucurbitacin Delta(23)-reductase)

The same reaction in each source database:
- KEGG R03764 (23,24-dihydrocucurbitacin:NADP+ delta23-oxidoreductase): 23,24-Dihydrocucurbitacin B + NADP+ <=> Cucurbitacin B + NADPH + H+
- Rhea 20649: 23,24-dihydrocucurbitacin B + NADP(+) = cucurbitacin B + NADPH + H(+)
- ModelSEED rxn36669 (NAD(P)H: cucurbitacin B delta23-oxidoreductase; 23,24-dihydrocucurbitacin:NAD(P)+ delta23-oxidoreductase; CUCURBITACIN-DELTA-23-REDUCTASE-RXN.c.metaexp.NADP_NADPH; cucurbitacin delta23-reductase): NADP + 23,24-dihydrocucurbitacin B = NADPH + H+ + Cucurbitacin B
- ModelSEED rxn39421 (23,24-dihydrocucurbitacin:NADP+ delta23-oxidoreductase): NADP + 23,24-Dihydrocucurbitacin B = NADPH + H+ + Cucurbitacin B
